Organism: Homo sapiens

Steps (the source gives no order; links and order are inferred where one step's product is used by another):

Step 1: Complex assembly
Equation: LPA2 (LPAR2) [plasma membrane] + LPA → LPA/LPA2
Where:
  LPA/LPA2 = complex of LPA2 (LPAR2), LPA
Next: step 8, step 10, step 2, step 5, step 7

Step 2: Complex assembly
Equation: LPA/LPA2 + NHERF2 → LPA/LPA2/NHERF2
Where:
  LPA/LPA2/NHERF2 = complex of LPA2 (LPAR2), NHERF2, LPA
PMID: 15728708, 15143197
Next: step 3

Step 3
Equation: PLC beta3 (PLCB3) → PLC beta3 (PLCB3) {active}
Enzyme or catalyst: LPA/LPA2/NHERF2
PMID: 15143197
Next: step 4

Step 4
Equation: PI-4-5-P2 → IP3 + DAG
Enzyme or catalyst: PLC beta3 (PLCB3) {active}
PMID: 15143197
Next: step 34, step 30, step 31, MAPKKK cascade

Step 5: Complex assembly
Equation: MAGI-3 + LPA/LPA2 → LPA/LPA2/MAGI-3
Where:
  LPA/LPA2/MAGI-3 = complex of LPA2 (LPAR2), MAGI-3, LPA
PMID: 16904289
Next: step 6

Step 6
Equation: RhoA/GDP {inactive} + GTP → RhoA/GTP {active} + GDP
Enzyme or catalyst: LPA/LPA2/MAGI-3
Where:
  RhoA/GDP {inactive} = complex of GDP, RHOA
  RhoA/GTP {active} = complex of GTP, RHOA
PMID: 16904289
Next: step 15, step 45, contractile ring contraction involved in cytokinesis, cell migration, MAPKKK cascade

Step 7
Equation: Pyk2/RAFTK (PTK2B) → Pyk2/RAFTK (PTK2B) {active, O4'-phospho-L-tyrosine at 402}
Takes place in: cytoplasm
Enzyme or catalyst: LPA/LPA2 | Ca ++
PMID: 16199135
Next: step 26, step 24

Step 8
Equation: TRIP6 → TRIP6 {O4'-phospho-L-tyrosine at 55}
Enzyme or catalyst: LPA/LPA2 | Src {active, O4'-phospho-L-tyrosine at 419} [plasma membrane]
PMID: 15988003, 14688263
Next: step 9

Step 9: Complex assembly
Equation: p130 CAS (BCAR1) + FAK1 (PTK2) [cytoplasm] + Crk [cytoplasm] + TRIP6 {O4'-phospho-L-tyrosine at 55} + paxillin (PXN) [cytoplasm] → TRIP6/p130 Cas/FAK1/Paxillin {form 2}
Where:
  TRIP6/p130 Cas/FAK1/Paxillin {form 2} = complex of FAK1/Paxillin {active}, TRIP6 {O4'-phospho-L-tyrosine at 55}, Crk, p130 CAS (BCAR1) {O4'-phospho-L-tyrosine}
PMID: 15988003, 14688263

Step 10
Equation: Gq family → Gq family {active}
Enzyme or catalyst: LPA/LPA2
Where:
  Gq family = any of GNA11, GNAQ, GNA15, GNA14
  Gq family {active} = any of GNA11, GNAQ, GNA15, GNA14
Next: step 55

Step 11: Complex assembly
Equation: LPA + LPA1 (LPAR1) [plasma membrane] → LPA/LPA1
Where:
  LPA/LPA1 = complex of LPA, LPA1 (LPAR1)
Next: step 28, step 23, step 16, step 27, step 12

Step 12
Equation: G12/G13 → G12/G13 {active}
Takes place in: cytoplasm
Enzyme or catalyst: LPA/LPA1
Where:
  G12/G13 = complex of G12 (GNA12), G13 (GNA13)
  G12/G13 {active} = complex of G12 (GNA12), G13 (GNA13)
PMID: 9600933
Next: step 13

Step 13
Equation: p115RhoGEF (ARHGEF1) → p115RhoGEF (ARHGEF1) {active}
Enzyme or catalyst: G12/G13 {active} [cytoplasm]
PMID: 9600933
Next: step 14

Step 14
Equation: RhoA/GDP {inactive} + GTP → RhoA/GTP {active} + GDP
Enzyme or catalyst: p115RhoGEF (ARHGEF1) {active}
Inhibited by: Tiam1 {active}
PMID: 9600933, 12393875
Next: step 15, step 45, contractile ring contraction involved in cytokinesis, cell migration, MAPKKK cascade

Step 15
Equation: PI3K-beta → PI3K-beta {active}
Takes place in: plasma membrane
Enzyme or catalyst: RhoA/GTP {active}
Where:
  PI3K-beta = complex of PIK3R1, p110-beta (PIK3CB)
  PI3K-beta {active} = complex of PIK3R1, p110-beta (PIK3CB)
PMID: 12181443
Next: step 18, step 20

Step 16: Complex assembly
Equation: Gi(beta/gamma) {active} [cytoplasm] → Gi family {active} + GNB1/GNG2 {active} [cytoplasm]
Enzyme or catalyst: LPA/LPA1
Where:
  Gi(beta/gamma) {active} = complex of Gi family, GNG2, GNB1
  Gi family = any of GNAI2, GNAI3, GNAO2, GNAO1, GNAZ, GNAI1
  Gi family {active} = any of GNAI2, GNAI3, GNAO2, GNAO1, GNAZ, GNAI1
  GNB1/GNG2 {active} = complex of GNG2, GNB1
PMID: 9600933
Next: step 21, step 17, step 22

Step 17
Equation: PI3K-beta → PI3K-beta {active}
Takes place in: plasma membrane
Enzyme or catalyst: GNB1/GNG2 {active} [cytoplasm]
PMID: 10506190, 12393875, 9305878, 9819398, 8647803
Next: step 18, step 20

Step 18
Equation: Tiam1 → Tiam1 {active, O-phospho-L-threonine}
Enzyme or catalyst: PI3K-beta {active} [plasma membrane] | PKC epsilon (PRKCE) {active}
PMID: 9407095
Next: step 19

Step 19
Equation: RAC1/GDP {inactive, form 1} + GTP → GDP + RAC1/GTP {active, form 1}
Enzyme or catalyst: Tiam1 {active, O-phospho-L-threonine}
Where:
  RAC1/GDP {inactive, form 1} = complex of Rac1, GDP
  RAC1/GTP {active, form 1} = complex of Rac1, GTP
PMID: 12393875
Next: lamellipodium assembly, endothelial cell migration, cell migration

Step 20: Transport with reaction
Equation: Akt1 [cytoplasm] → Akt1 {active, O-phospho-L-threonine at 308, O-phospho-L-serine at 473} [plasma membrane]
Enzyme or catalyst: PI3K-beta {active} [plasma membrane]
PMID: 15928312, 10766839, 12181443

Step 21
Equation: Adenylyl Cyclase → Adenylyl Cyclase {inactive}
Enzyme or catalyst: Gi family {active}
Where:
  Adenylyl Cyclase = any of ADCY3, ADCY6, ADCY1, ADCY9, ADCY7, ADCY5, ADCY2, ADCY4, ADCY8
  Adenylyl Cyclase {inactive} = any of ADCY3, ADCY6, ADCY1, ADCY9, ADCY7, ADCY5, ADCY2, ADCY4, ADCY8
PMID: 2551506, 7476905, 11040035
Next: cAMP biosynthetic process

Step 22
Equation: HRAS/GDP {inactive} → HRAS/GTP {active}
Enzyme or catalyst: Gi family {active} | GNB1/GNG2 {active} [cytoplasm]
Where:
  HRAS/GDP {inactive} = complex of GDP, HRAS
  HRAS/GTP {active} = complex of HRAS, GTP
PMID: 7809106
Next: positive regulation of mitosis, arachidonic acid secretion, MAPKKK cascade

Step 23
Equation: Pyk2/RAFTK (PTK2B) → Pyk2/RAFTK (PTK2B) {active, O4'-phospho-L-tyrosine at 402}
Takes place in: cytoplasm
Enzyme or catalyst: LPA/LPA1 | Ca2+
PMID: 16452634
Next: step 26, step 24

Step 24
Equation: GSK3beta → GSK3beta {active, O-phospho-L-serine at 9, O-phospho-L-serine at 21, O4'-phospho-L-tyrosine at 216, O4'-phospho-L-tyrosine at 279}
Takes place in: cytoplasm
Enzyme or catalyst: Pyk2/RAFTK (PTK2B) {active, O4'-phospho-L-tyrosine at 402}
PMID: 10601262, 16452634
Next: step 25

Step 25
Equation: TAU (MAPT) → TAU (MAPT) {active, O-phospho-L-serine at 396, O-phospho-L-serine at 404}
Enzyme or catalyst: GSK3beta {active, O-phospho-L-serine at 9, O-phospho-L-serine at 21, O4'-phospho-L-tyrosine at 216, O4'-phospho-L-tyrosine at 279} [cytoplasm]
PMID: 10601262, 16452634
Next: positive regulation of microtubule depolymerization

Step 26
Equation: paxillin (PXN) → paxillin (PXN) {active, O4'-phospho-L-tyrosine}
Takes place in: cytoplasm
Enzyme or catalyst: Pyk2/RAFTK (PTK2B) {active, O4'-phospho-L-tyrosine at 402}
PMID: 16199135
Next: stress fiber assembly

Step 27: Gene expression
Product: MMP2
Activated by: LPA/LPA1
PMID: 15878967
Next: endothelial cell migration

Step 28: Complex assembly
Equation: 2 Caspase 3 (CASP3) → Caspase 3 (tetramer) {active}
Enzyme or catalyst: LPA/LPA1
Where:
  Caspase 3 (tetramer) {active} = complex of 2 Caspase 3 p12 (CASP3), 2 Caspase 3 p17 (CASP3)
PMID: 16890224

Step 29
Equation: PI-4-5-P2 → IP3 + DAG
Enzyme or catalyst: PLCgamma1 (PLCG1) {active, O4'-phospho-L-tyrosine at 782, O4'-phospho-L-tyrosine at 1253} [plasma membrane]
PMID: 16452634
Next: step 34, step 30, step 31, MAPKKK cascade

Step 30: Transport with reaction
Equation: PKC delta (PRKCD) [cytoplasm] → PKC delta (PRKCD) {active} [plasma membrane]
Enzyme or catalyst: DAG
Next: step 36, step 48

Step 31
Equation: PKC (alpha/beta/epsilon/zeta) (PRRT2) → PKC (alpha/beta/epsilon/zeta) (PRRT2) {active}
Takes place in: cytoplasm
Enzyme or catalyst: DAG
PMID: 10342794
Next: step 32, step 33

Step 32
Equation: alpha 1b-Adrenoceptor (ADRA1B) → alpha 1b-Adrenoceptor (ADRA1B) {active, phosphorylated residue}
Enzyme or catalyst: PKC (alpha/beta/epsilon/zeta) (PRRT2) {active} [cytoplasm]
PMID: 10779388, 12880866

Step 33
Equation: PKD (PRKD1) → PKD (PRKD1) {active, O-phospho-L-serine at 910}
Enzyme or catalyst: PKC (alpha/beta/epsilon/zeta) (PRRT2) {active} [cytoplasm]
PMID: 10644509

Step 34: Transport
Equation: Ca2+ → Ca2+ [cytoplasm]
Enzyme or catalyst: IP3

Step 35: Complex assembly
Equation: LPA1-2-3 [plasma membrane] + LPA → LPA/LPA1-2-3
Where:
  LPA1-2-3 = any of LPA1 (LPAR1), LPA2 (LPAR2), LPA3 (LPAR3)
  LPA/LPA1-2-3 = complex of LPA1-2-3, LPA
PMID: 11948806
Next: step 36, step 48, step 40, step 44, step 46, step 42, step 52, positive regulation of dendritic cell cytokine production

Step 36: Complex assembly
Equation: NF kappa B1 p50/RelA/I kappa B alpha {form 2} → I kappa B alpha (NFKBIA) {inactive} + NF kappa B1 p50/RelA {active, form 4}
Takes place in: cytoplasm
Enzyme or catalyst: LPA/LPA1-2-3 | PKC delta (PRKCD) {active} [plasma membrane]
Where:
  NF kappa B1 p50/RelA/I kappa B alpha {form 2} = complex of NF kappa B1 p50 (NFKB1) {inactive}, RelA, I kappa B alpha (NFKBIA)
  NF kappa B1 p50/RelA {active, form 4} = complex of NF kappa B1 p50 (NFKB1) {O-phospho-L-serine}, RelA
PMID: 15280372
Next: step 37

Step 37: Transport
Equation: NF kappa B1 p50/RelA {active, form 4} [cytoplasm] → NF kappa B1 p50/RelA {active, form 4} [nucleus]
Next: step 39, step 38

Step 38: Gene expression
Product: IL8 (CXCL8)
Takes place in: cytoplasm
Activated by: NF kappa B1 p50/RelA {active, form 4} [nucleus]
PMID: 15728708, 15461590
Next: step 52

Step 39: Complex assembly
Inputs: NF kappa B1 p50/RelA {active, form 4}
Takes place in: nucleus

Step 40
Equation: JUN/FOS → JUN/FOS {active, form 2}
Takes place in: nucleus
Enzyme or catalyst: LPA/LPA1-2-3
Activated by: the process JNK cascade
Where:
  JUN/FOS = complex of Jun, Fos
  JUN/FOS {active, form 2} = complex of Jun, Fos
PMID: 16197369
Next: step 41

Step 41: Gene expression
Product: IL8 (CXCL8)
Takes place in: cytoplasm
Activated by: JUN/FOS {active, form 2} [nucleus]
PMID: 16197369
Next: step 52

Step 42
Equation: FAK (PTK2) → FAK (PTK2) {active, O4'-phospho-L-tyrosine}
Takes place in: cytoplasm
Enzyme or catalyst: LPA/LPA1-2-3
PMID: 7510708, 7527052
Next: step 43

Step 43
Equation: paxillin (PXN) → paxillin (PXN) {active, O4'-phospho-L-tyrosine}
Takes place in: cytoplasm
Enzyme or catalyst: FAK (PTK2) {active, O4'-phospho-L-tyrosine}
PMID: 7510708, 7527052
Next: stress fiber assembly

Step 44
Equation: PLD (PLD2) → PLD (PLD2) {active}
Enzyme or catalyst: LPA/LPA1-2-3
PMID: 1637305, 10420989, 11243883
Next: step 45

Step 45: Complex assembly
Equation: RhoA/GTP {active} + PLD (PLD2) {active} → H2O2
PMID: 10420989

Step 46: Complex assembly
Equation: GAB1 [cytoplasm] + EGFR + PI3K-beta [plasma membrane] → EGFR/PI3K-beta/Gab1 [plasma membrane]
Enzyme or catalyst: LPA/LPA1-2-3
Where:
  EGFR/PI3K-beta/Gab1 = complex of p110-beta (PIK3CB), PIK3R1, GAB1, EGFR
PMID: 10551845
Next: step 47

Step 47
Equation: PI-4-5-P2 → PIP3
Takes place in: plasma membrane
Enzyme or catalyst: EGFR/PI3K-beta/Gab1
PMID: 10551845

Step 48: Transport with reaction
Equation: Lyn [cytoplasm] → Lyn {active, O4'-phospho-L-tyrosine} [plasma membrane]
Enzyme or catalyst: PKC delta (PRKCD) {active} [plasma membrane] | LPA/LPA1-2-3
PMID: 16687414

Step 49
Equation: HB-EGF (HBEGF) → HB-EGF (63-148) (HBEGF) {active} [extracellular region]
Enzyme or catalyst: MMP9
PMID: 16687414
Next: step 50

Step 50: Complex assembly
Equation: HB-EGF (63-148) (HBEGF) {active} [extracellular region] + EGFR → HB-EGF/EGFR {active}
Where:
  HB-EGF/EGFR {active} = complex of EGFR {O4'-phospho-L-tyrosine at 845, O4'-phospho-L-tyrosine at 925, O4'-phospho-L-tyrosine at 1068, O4'-phospho-L-tyrosine at 1173}, HB-EGF (HBEGF)
PMID: 16687414
Next: step 51

Step 51: Gene expression
Product: IL8 (CXCL8)
Takes place in: cytoplasm
Activated by: HB-EGF/EGFR {active}
PMID: 16197369, 16289596, 16687414
Next: step 52

Step 52: Transport
Equation: IL8 (CXCL8) [cytoplasm] → IL8 (CXCL8) [extracellular region]
Enzyme or catalyst: LPA/LPA1-2-3

Step 53: Complex assembly
Equation: LPA3 (LPAR3) [plasma membrane] + LPA → LPA/LPA3
Where:
  LPA/LPA3 = complex of LPA3 (LPAR3), LPA
Next: step 54, step 56

Step 54
Equation: Gq family → Gq family {active}
Enzyme or catalyst: LPA/LPA3
Next: step 55

Step 55
Equation: PLCgamma1 (PLCG1) → PLCgamma1 (PLCG1) {active}
Takes place in: cytoplasm
Enzyme or catalyst: Gq family {active}

Step 56: Complex assembly
Equation: 2 Caspase 3 (CASP3) → Caspase 3 (tetramer) {active}
Enzyme or catalyst: LPA/LPA3

Step 57
Inputs: LPA4 (LPAR4)

Genes (67): ADCY1, ADCY2, ADCY3, ADCY4, ADCY5, ADCY6, ADCY7, ADCY8, ADCY9, ADRA1B, AKT1, ARHGEF1, BCAR1, CASP3, CRK, CXCL8, EGFR, FOS, GAB1, GNA11, GNA12, GNA13, GNA14, GNA15, GNAI1, GNAI2, GNAI3, GNAO1, GNAQ, GNAZ, GNB1, GNG2, GSK3B, HBEGF, HRAS, JUN, LPAR1, LPAR2, LPAR3, LPAR4, LYN, MAPT, MMP2, MMP9, NFKB1, NFKBIA, NHERF2, P29777, PIK3CB, PIK3R1, PLCB3, PLCG1, PLD2, PRKCD, PRKCE, PRKD1, PRRT2, PTK2, PTK2B, PXN, Q5VWL0, RAC1, RELA, RHOA, SRC, TIAM1, TRIP6

Pathway: LPA receptor mediated events
NCI-Nature Pathway Interaction Database lysophospholipid_pathway

Outcomes:
- lamellipodium assembly: activated by: RAC1/GTP {active, form 1}
- MAPKKK cascade: activated by: HRAS/GTP {active}
- cAMP biosynthetic process: inhibited by: Adenylyl Cyclase {inactive}
- arachidonic acid secretion: activated by: HRAS/GTP {active}
- positive regulation of microtubule depolymerization: activated by: TAU (MAPT) {active, O-phospho-L-serine at 396, O-phospho-L-serine at 404}
- positive regulation of dendritic cell cytokine production: activated by: LPA/LPA1-2-3
- contractile ring contraction involved in cytokinesis: activated by: RhoA/GTP {active}
- positive regulation of mitosis: activated by: HRAS/GTP {active}
- regulation of stress fiber assembly: activated by: H2O2
- stress fiber assembly: activated by: paxillin (PXN) {active, O4'-phospho-L-tyrosine}
- endothelial cell migration: activated by: MMP2
- cell migration: activated by: TRIP6/p130 Cas/FAK1/Paxillin {form 1}
- cell migration: activated by: RAC1/GTP {active, form 1}